# TNFRSF 17/13b
Organism: Homo sapiens

Ligands in cell-cell communication lists:
1. tumor necrosis factor (ligand) superfamily, member 13b (TNFSF13B /BAFF): listed by Kirouac 2010